MNXR195499: 5-Methylcytosine aminohydrolase

Reaction: Thymine + NH4(+) = H(+) + 5-methylcytosine + H2O
Mass and charge balanced.
Compounds:
- Thymine (MNXM1369303; seedM:cpd00151), C5H6N2O2, charge 0, SMILES CC1C=NC(=O)NC1=O
- NH4(+) (MNXM729302; chebi:28938), H4N, charge 1, SMILES [H][N+]([H])([H])[H]
- H(+) (MNXM1; mnx:PROTON), H, charge 1, SMILES [H+]
- 5-methylcytosine (MNXM3509; chebi:27551), C5H7N3O, charge 0, SMILES CC1=CNC(=O)N=C1N
- H2O (WATER; mnx:WATER), H2O, charge 0, SMILES [H]O[H]
EC numbers: 3.5.4.1 (cytosine deaminase)

The same reaction in each source database:
- ModelSEED rxn01025 (5-Methylcytosine aminohydrolase; R01411): H2O + H+ + 5-Methylcytosine = NH3 + Thymine
- ModelSEED rxn46207: H2O + H+ + 5-Methylcytosine = Thymine + NH4+
